MNXR206065: reaction in the MetaNetX namespace

Reaction: D-glucuronate + 2 H(+) + midazolam = Midazolam-glucuronide + H2O
Mass and charge balanced.
Compounds:
- D-glucuronate (MNXM1105765; chebi:58720), C6H9O7, charge -1, SMILES O=C([O-])[C@H]1OC(O)[C@H](O)[C@@H](O)[C@@H]1O
- H(+) (MNXM1; mnx:PROTON), H, charge 1, SMILES [H+]
- midazolam (MNXM62123; chebi:6931), C18H13ClFN3, charge 0, SMILES CC1=NC=C2CN=C(C3=CC=CC=C3F)C3=C(C=CC(Cl)=C3)N21
- Midazolam-glucuronide (MNXM744791; biggM:mdzglc), C24H22ClFN3O6, charge 1, SMILES CC1=[N+](C2OC(C(=O)O)C(O)C(O)C2O)C=C2CN=C(C3=CC=CC=C3F)C3=CC(Cl)=CC=C3N21
- H2O (WATER; mnx:WATER), H2O, charge 0, SMILES [H]O[H]

The same reaction in each source database:
- VMH MDZGLC_GLCAASE: Water + Midazolam-Glucuronide => h + D-glucuronate + Midazolam
- VMH MDZGLC_GLCAASEe: Water + Midazolam-Glucuronide => D-glucuronate + Midazolam
- VMH MDZGLC_GLCAASEepp: Water + Midazolam-Glucuronide => D-glucuronate + Midazolam
